Organism: Escherichia coli K-12 MG1655
EC: 2.9.1.3
General function: Involved in transferase activity, transferring selenium-containing groups
Specific function: Catalyzes the transfer of selenium from selenophosphate for conversion of 2-thiouridine to 2-selenouridine at the wobble position in tRNA

Reactions
tRNA containing 5-methylaminomethyl-2-thiouridylate + Selenophosphate => unknown + tRNA containing 5-methylaminomethyl-2-selenouridine

Metabolites
5-Methylaminomethyl-2-selenouridine; 5-Methylaminomethyl-2-thiouridine; Inorganic phosphate; Phosphoroselenoic acid; Selenophosphate

Gene Ontology
Function: binding; catalytic activity; selenium binding; selenotransferase activity; transferase activity; transferase activity, transferring selenium-containing groups
Process: cellular metabolic process; metabolic process; selenium metabolic process; sulfur metabolic process

References
PMID 9278503, PMID 16738553, PMID 1766878, PMID 14594807

Protein: tRNA 2-selenouridine synthase (selU, b0503, UniProt P33667); also called Selenophosphate-dependent tRNA 2-selenouridine synthase